L-lysine biosynthesis via DAP pathway in Caulobacter vibrioides (strain NA1000 / CB15N) (Caulobacter crescentus)

Class: Amino-acid biosynthesis

Sub-pathway: LL-2,6-diaminopimelate from (S)-tetrahydrodipicolinate (succinylase route)
Step 3 of 3: Succinyl-diaminopimelate desuccinylase, gene dapE (CCNA_00277), UniProt B8GYE7, EC 3.5.1.18
  N-succinyl-(2S,6S)-2,6-diaminopimelate + H2O = (2S,6S)-2,6-diaminopimelate + succinate [RHEA:22608]
  Cofactors: Zn(2+), Co(2+)
  Function: Catalyzes the hydrolysis of N-succinyl-L,L-diaminopimelic acid (SDAP), forming succinate and LL-2,6-diaminopimelate (DAP), an intermediate involved in the bacterial biosynthesis of lysine and meso-diaminopimelic acid, an essential component of bacterial cell walls.
  Evidence for the pathway: by sequence model

Sub-pathway: DL-2,6-diaminopimelate from LL-2,6-diaminopimelate
Step 1 of 1: Diaminopimelate epimerase, gene dapF (CCNA_03800), UniProt B8GVW2, EC 5.1.1.7
  (2S,6S)-2,6-diaminopimelate = meso-2,6-diaminopimelate [RHEA:15393]
  Location: Cytoplasm
  Function: Catalyzes the stereoinversion of LL-2,6-diaminopimelate (L,L-DAP) to meso-diaminopimelate (meso-DAP), a precursor of L-lysine and an essential component of the bacterial peptidoglycan.
  Evidence for the pathway: by sequence model
